# Slc28a2 (solute carrier family 28 member 2)

Organism: Rattus norvegicus
Source: PhosphoSitePlus regulatory sites

Modified sites with a known effect (1):
- S46 phosphorylation: EEVTQGHsLKDGLGH | function: intracellular localization | PMID 22136384

Protein type: Membrane protein, integral; Membrane protein, multi-pass; Transporter; Transporter, SLC family
UniProt: Q62773
